MNXR190302: L-sorbose:acceptor 1-oxidoreductase

Reaction: AH2 (MNXM1102421) + 1-dehydro-L-sorbose (MNXM7489) = alpha-L-sorbopyranose (MNXM1364097) + A (MNXM35)
Not balanced or not checked.
Compounds:
- AH2 (MNXM1102421; seedM:cpd11610)
- 1-dehydro-L-sorbose (MNXM7489; chebi:48657), C6H10O6, charge 0, SMILES O=CC(=O)[C@@H](O)[C@H](O)[C@@H](O)CO
- alpha-L-sorbopyranose (MNXM1364097; chebi:10295), C6H12O6, charge 0, SMILES OC[C@@]1(O)OC[C@H](O)[C@@H](O)[C@@H]1O
- A (MNXM35; chebi:13193), H4*, charge 0, SMILES [H][*]([H])([H])[H]
EC numbers: 1.1.99.32 (L-sorbose 1-dehydrogenase)

The same reaction in each source database:
- ModelSEED rxn16395 (L-sorbose:acceptor 1-oxidoreductase; R09551): L-Sorbose + A = AH2 + L-Sorbosone
